11-ketotestosterone
Oryzias latipes, Comparative Toxicogenomics Database, MeSH C003600

11-ketotestosterone results in increased expression of mRNA:
- AR (PMID 34725835)

Interactions in context:
- 2,2',4,4'-tetrahydroxybenzophenone inhibits the reaction [11-ketotestosterone results in increased expression of AR mRNA] (PMID 34725835)
- bisphenol A inhibits the reaction [11-ketotestosterone results in increased expression of AR mRNA] (PMID 34725835)
- Estrone inhibits the reaction [11-ketotestosterone results in increased expression of AR mRNA] (PMID 34725835)
- pendimethalin inhibits the reaction [11-ketotestosterone results in increased expression of AR mRNA] (PMID 34725835)
- p-tert-amylphenol inhibits the reaction [11-ketotestosterone results in increased expression of AR mRNA] (PMID 34725835)
